Organism: Rattus norvegicus (Rat)

Member: Di-N-acetylchitobiase, gene Ctbs, UniProt Q01460, EC 3.2.1.-
  N,N'-diacetylchitobiose + H2O => 2 N-acetyl-D-glucosamine [RHEA:30671] PMID:2751306
  alpha-di-N-acetylchitobiose + H2O => N-acetyl-beta-D-glucosamine + N-acetyl-alpha-D-glucosamine [RHEA:85211]
  alpha-tri-N-acetylchitotriose + H2O => beta-di-N-acetylchitobiose + N-acetyl-alpha-D-glucosamine [RHEA:85207]
  alpha-tetra-N-acetylchitotetraose + H2O => beta-tri-N-acetylchitotriose + N-acetyl-alpha-D-glucosamine [RHEA:85203]
  alpha-penta-N-acetylchitopentaose + H2O => beta-tetra-N-acetylchitotetraose + N-acetyl-alpha-D-glucosamine [RHEA:85199]
  alpha-hexa-N-acetylchitohexaose + H2O => beta-penta-N-acetylchitopentaose + N-acetyl-alpha-D-glucosamine [RHEA:85195]
  alpha-D-Man-(1->3)-[alpha-D-Man-(1->6)]-beta-D-Man-(1->4)-beta-D-GlcNAc-(1->4)-D-GlcNAc + H2O => alpha-D-Man-(1->3)-[alpha-D-Man-(1->6)]-beta-D-Man-(1->4)-D-GlcNAc + N-acetyl-D-glucosamine [RHEA:84983]
  Location: Lysosome
  Evidence for the pathway: experimental (PMID:2751306)
Member: Beta-mannosidase, gene Manba, UniProt Q4FZV0, EC 3.2.1.25
  Hydrolysis of terminal, non-reducing beta-D-mannose residues in beta-D-mannosides.
  Location: Lysosome
  Evidence for the pathway: by similarity
Member: Mannosyl-oligosaccharide glucosidase, gene Mogs, UniProt O88941, EC 3.2.1.106
  N(4)-(alpha-D-Glc-(1->2)-alpha-D-Glc-(1->3)-alpha-D-Glc-(1->3)-alpha-D-Man-(1->2)-alpha-D-Man-(1->2)-alpha-D-Man-(1->3)-[alpha-D-Man-(1->2)-alpha-D-Man-(1->3)-[alpha-D-Man-(1->2)-alpha-D-Man-(1->6)]-alpha-D-Man-(1->6)]-beta-D-Man-(1->4)-beta-D-GlcNAc-(1->4)-beta-D-GlcNAc)-L-asparaginyl-[protein] + H2O => N(4)-(alpha-D-Glc-(1->3)-alpha-D-Glc-(1->3)-alpha-D-Man-(1->2)-alpha-D-Man-(1->2)-alpha-D-Man-(1->3)-[alpha-D-Man-(1->2)-alpha-D-Man-(1->3)-[alpha-D-Man-(1->2)-alpha-D-Man-(1->6)]-alpha-D-Man-(1->6)]-beta-D-Man-(1->4)-beta-D-GlcNAc-(1->4)-beta-D-GlcNAc)-L-asparaginyl-[protein] + beta-D-glucose [RHEA:55988] PMID:1885588
  Location: Endoplasmic reticulum membrane; Single-pass type II membrane protein
  Function: In the context of N-glycan degradation, cleaves the distal alpha 1,2-linked glucose residue from the Glc(3)Man(9)GlcNAc(2) oligosaccharide precursor in a highly specific manner.
  Evidence for the pathway: experimental (PMID:1885588)

Pathway: N-glycan degradation (glycan metabolism) in Rattus norvegicus (Rat).
